MNXR158477: Very-Long-Chain (3R)-3-Hydroxyacyl Coenzyme A Dehydratase

Reaction: 4 H(+) (MNXM1) + (2E)-Nonadecenoyl Coenzyme A (MNXM744516) + H2O (WATER) = 3-Hydroxynonadecanoyl Coenzyme A (MNXM744543)
Mass and charge balanced.
Compounds:
- H(+) (MNXM1; mnx:PROTON), H, charge 1, SMILES [H+]
- (2E)-Nonadecenoyl Coenzyme A (MNXM744516; biggM:M00054), C40H66N7O17P3S, charge -4, SMILES CCCCCCCCCCCCCCCCC=CC(=O)SCCN=C([O-])CCN=C([O-])C(O)C(C)(C)COP(=O)(O)OP(=O)(O)OC[C@H]1O[C@@H](N2C=NC3=C(N)N=CN=C32)[C@@H](O)[C@H]1OP(=O)([O-])[O-]
- H2O (WATER; mnx:WATER), H2O, charge 0, SMILES [H]O[H]
- 3-Hydroxynonadecanoyl Coenzyme A (MNXM744543; biggM:M00790), C40H72N7O18P3S, charge 0, SMILES CCCCCCCCCCCCCCCCC(O)CC(=O)SCCNC(=O)CCNC(=O)[C@H](O)C(C)(C)COP(=O)(O)OP(=O)(O)OC[C@H]1O[C@@H](N2C=NC3=C2N=CN=C3N)[C@H](O)[C@@H]1OP(=O)(O)O

The same reaction in each source database:
- BiGG HMR_2261 (Very-Long-Chain (3R)-3-Hydroxyacyl Coenzyme A Dehydratase): H2O H2O + (2E)-Nonadecenoyl Coenzyme A = 3-Hydroxynonadecanoyl Coenzyme A
- BiGG HMR_3175 (Enoyl Coenzyme A Hydratase): 3-Hydroxynonadecanoyl Coenzyme A = H2O H2O + (2E)-Nonadecenoyl Coenzyme A
- VMH HMR_2261: 3-Hydroxynonadecanoyl Coenzyme A => Water + (2E)-Nonadecenoyl Coenzyme A
- VMH HMR_3175: Water + (2E)-Nonadecenoyl Coenzyme A => 3-Hydroxynonadecanoyl Coenzyme A
